MNXR186010: reaction in the MetaNetX namespace

Reaction: N-terminal-asparagine + N-acetyl-L-methionine = N-terminal N(alpha)-acetyl-L-methionyl-L-asparagine residue + H2O
Not balanced or not checked.
Compounds:
- N-terminal-asparagine (MNXM1091402; seedM:cpd36444), C4H8N2O2*, charge 1, SMILES [*]C(=O)[C@@H]([NH3+])CC(N)=O
- N-acetyl-L-methionine (MNXM731431; chebi:71670), C7H12NO3S, charge -1, SMILES CSCC[C@H](NC(C)=O)C(=O)[O-]
- N-terminal N(alpha)-acetyl-L-methionyl-L-asparagine residue (MNXM163499; chebi:133358), C11H18N3O4S*, charge 0, SMILES [*]C(=O)[C@H](CC(N)=O)NC(=O)[C@H](CCSC)NC(C)=O
- H2O (WATER; mnx:WATER), H2O, charge 0, SMILES [H]O[H]

The same reaction in each source database:
- ModelSEED rxn44930: H2O + N-Ac-L-methionyl-L-asparaginyl-Protein = N-Acetylmethionine + N-terminal-asparagine
